AMP biosynthesis via salvage pathway in Burkholderia lata (strain ATCC 17760 / DSM 23089 / LMG 22485 / NCIMB 9086 / R18194 / 383)

Class: Purine metabolism

Sub-pathway: AMP from ADP
Step 1 of 1: Adenylate kinase, gene adk (Bcep18194_A5879), UniProt Q39DJ3, EC 2.7.4.3
  AMP + ATP = 2 ADP [RHEA:12973]
  Location: Cytoplasm
  Function: Catalyzes the reversible transfer of the terminal phosphate group between ATP and AMP. Plays an important role in cellular energy homeostasis and in adenine nucleotide metabolism.
  Evidence for the pathway: by sequence model

Sub-pathway: AMP from adenine
Step 1 of 1: Adenine phosphoribosyltransferase, gene apt (Bcep18194_A6114), UniProt Q39CV8, EC 2.4.2.7
  AMP + diphosphate = 5-phospho-alpha-D-ribose 1-diphosphate + adenine [RHEA:16609]
  Location: Cytoplasm
  Evidence for the pathway: by sequence model
